Reaction catalysed:
- 2 bromide + 4-hydroxybenzoate + 2 NADPH + 2 O2 + 5 H(+) = 2,4-dibromophenol + CO2 + 2 NADP(+) + 4 H2O
- 3,4-dihydroxybenzoate + 2 bromide + 2 NADPH + 2 O2 + 5 H(+) = 3,5-dibromobenzene-1,2-diol + CO2 + 2 NADP(+) + 4 H2O
Rhea reactions: 4-hydroxybenzoate + 2 bromide + 2 NADPH + 2 O2 + 5 H(+) = 2,4-dibromophenol + CO2 + 2 NADP(+) + 4 H2O (RHEA:56348); 3,4-dihydroxybenzoate + 2 bromide + 2 NADPH + 2 O2 + 5 H(+) = 3,5-dibromobenzene-1,2-diol + CO2 + 2 NADP(+) + 4 H2O (RHEA:56368)
Cofactors recorded on its proteins: FAD (2)

Swiss-Prot proteins (2 in 2 organisms):
- Marinomonas mediterranea (strain ATCC 700492 / JCM 21426 / NBRC 103028 / MMB-1): bmp5 (F2K079)
- Pseudoalteromonas luteoviolacea (strain 2ta16): bmp5 (V4HM83)

This is EC 1.14.19.55, 4-hydroxybenzoate brominase (decarboxylating).
Class: Oxidoreductases (EC 1.-.-.-) > Acting on paired donors, with incorporation or reduction of molecular oxygen. The oxygen incorporated need not be derived from O2 (EC 1.14.-.-) > With oxidation of a pair of donors resulting in the reduction of molecular oxygen to two molecules of water (EC 1.14.19.-)
Comments:
- The enzyme, described from epiphytic marine bacteria of the genera Pseudoalteromonas and Marinomonas, is an unusual single-component FAD-dependent halogenase that contains a distinct NAD(P)H binding domain and does not require an additional flavin reductase for activity.
- The enzyme catalyzes a bromination of its substrate, followed by a second bromination concurrent with decarboxylation.
